# MASP1
Organism: Homo sapiens
Identifier: P48740
Protein name: Mannan-binding lectin serine protease 1

Regulation collected from pathway and interaction resources:
- MBL2 (Mannose-binding protein C) activates MASP1 [DIP, HINT, HPRD, IntAct, SIGNOR, Wang; PMID 25579818, 20956340, 22607836, 10878362, 19939495, 21035894, 22854970, 27104295, 32041782, 9087411]
- FCN3 (Ficolin-3) activates MASP1 [IntAct, SIGNOR; PMID 19939495, 21035894, 22854970, 11907111]
- COLEC11 (Collectin-11) activates MASP1 [HINT, SIGNOR; PMID 20956340, 24174618]
- FCN2 (Ficolin-2) activates MASP1 [HPRD, SIGNOR; PMID 12421953, 11907111]
- SERPING1 (Plasma protease C1 inhibitor) inhibits MASP1 [HPRD, KEGG-MEDICUS; PMID 10946292]
- Binding partners, no direction known: C3 [HPRD, InnateDB; PMID 9719152, 11527969]; MASP1 [DIP, HINT, IntAct; PMID 25579818, 18596036, 19564340, 22511776, 23792966, 35378038, 35483450, 22854970, 23785123]

Intercellular roles and location: ecm regulator, extracellular, intracellular, secreted, secreted enzyme, secreted peptidase
SIGNOR pathways: Complement Signaling